EC 3.5.2.6: beta-lactamase (BRENDA) (part 39 of 44)
Reaction: A beta-lactam + H2O = a substituted beta-amino acid

Crystal structure (continued):
- hanging-drop vapour-diffusion. Two crystal forms are obtained from the same growth conditions. One is orthorhombic, with crystals that diffracted to better than 1.9 A, the other is tetragonal, with crystals that only diffracted to about 3.0 A. The orthorhombic crystal belongs to space group P2(1)2(1)2(1), with unit-cell parameters a = 46.54 A, b = 73.43 A, c = 84.56 A, while the tetragonal crystal has unit-cell parameters a = b = 73.72, c = 96.81 A; Klebsiella oxytoca [Wu 2004]
- in complex with ([(benzylsulfonyl)amino]methyl)boronic acid, 4-([[(dihydroxyboranyl)methyl]sulfamoyl]methyl)benzoic acid, and 3-[(2R)-2-[(benzylsulfonyl)amino]-2-(dihydroxyboranyl)ethyl]benzoic acid, to 1.6, 1.8 and 1.6 A resolution, respectively. The sulfonamides have a highly distinct structure-activity relationship from the carboxamides, with high ligand efficiencies, and Ki values down to 25 nM and up to 23 times better for smaller analogs. Conversely, Ki values are 10 to 20 times worse for larger molecules than in the carboxamide congener series. X-ray crystal structures suggest that this altered structure-activity relationship results from the different geometry and polarity of the sulfonamide versus the carboxamide; Escherichia coli [Eidam 2010]
- in complex with DansylC4SH; Serratia marcescens [Kurosaki 2006]
- in complex with rac-2-omega-phenylpropyl-3-mercaptopropionic acid, in 30% PEG MME5000, 0.1 M MES-NaOH, and 0.2 M ammonium sulfate (pH 6.5); Pseudomonas aeruginosa [Yamaguchi 2007]
- microseeding, enzyme/beta-lactamase inhibitory protein(BLIP) complexes: BLIP/TEM-1, BLIP(W150A)/TEM-1 and BLIP(Y51A)/TEM-1; Escherichia coli [Wang 2009]
- purified enzyme IMP-2 MBL, hanging drop vapour diffusion metod, mixxing of 0.003 ml of 5 mg/ml protein in 20 mM HEPES-NaOH, pH 7.5, with 0.003 ml of reservoir solution containing 30% w/v PEG 4000, 0.1 M citric acid/sodium citrate, and 0.2 M sodium acetate, pH 6.0, equilibration against 0.35 ml reservori solution, 20°C, X-ray diffraction structure determination and analysis at 2.3 A resolution, modeling and structure comparisons; Acinetobacter baumannii [Yamaguchi 2015]
- purified recombinant detagged wild-type and mutant enzymes in complex with inhibitor tebipenem, hanging drop vapor diffusion, mixing of 12 mg/ml protein with 0.1 M HEPES and 2 M NH4H2PO4, pH 4.1, in a 1:1 ratio, 10°C, microseeding for the mutant enzyme, X-ray diffraction structure determination and analysis at 1.90 A and 1.75 A resolution; Mycobacterium tuberculosis [Hazra 2014]
- purified recombinant enzyme, complexed with cefoxitin in an acyl-enzyme-adduct, for monoclinic crystals: 0.005 ml protein solution, 10 mg/ml, + equal volume of reservoir solution containing 25% PEG 6000, 0.1 M sodium acetate, pH 5.0, against 1 ml of reservoir solution at 20°C, for very big prismatic crystals: 40 mg/ml protein with lowered PEG 6000 concentration, pH 3.4, complexing by diffusion of cefoxitin for 24 h, X-ray diffraction structure determination and analysis at 1.7 A resolution; Bacillus licheniformis [Fonze 2002]
- purified recombinant enzyme, hanging drop vapor diffusion method, mixing of 0.0025 ml of 3.5mg/ml protein in , with 0.001 ml of crystallization solution containing 0.1 M HEPES in 1.5 M sodium citrate, pH 7.5, equilibration against 1.0 ml crystallization solution, 20°C, X-ray diffraction structure determination and analyysis at 2.2 A resolution, modeling; Salmonella enterica [Ruggiero 2014]
- purified recombinant enzyme, hanging drop vapor diffusion method, mixing of 6 mg/ml protein in 10 mM HEPES, pH 7.5, with crystallization solution containing 0.1 M HEPES, pH 7.5, 0.1 M sodium acetate, and 28% PEG 2000, X-ray diffraction structure determination and analysis; Acinetobacter baumannii [Che 2014]
- purified recombinant enzyme, hanging drop vapor diffusion method, mixing of 9 mg/ml protein solution with crystallization solution containing 0.05 M HEPES, pH 7.5, and 15% PEG 8000, X-ray diffraction structure determination and analysis; Escherichia coli [Che 2014]
- purified recombinant enzyme, hanging-drop or sitting-drop vapor diffusion, mixing of 10 mg/ml protein in 10 mM Tris-HCl, pH 7.0, with reservoir solution containing of 20% PEG 8000, 100 mM sodium cacodylate, pH 6.5, and 0.2 M zinc acetate, to a finaal volume of 0.01 ml, equilibration against 0.5 ml reservoir solution, 1 month, 16°C, X-ray diffraction structure determination and analysis at 1.54 A resolution, modeling and molecular replacement; Klebsiella pneumoniae [Oguri 2014]
- purified recombinant enzyme, sitting drop vapor diffusion method, mixxing of 0001 ml of 10 mg/mL VIM-2 protein with 0.001 ml of reservoir solution containing 0.2 M ammonium acetate, 0.1 mM zinc chloride, 0.1 M HEPES, pH 7.5, and 25% PEG 3350, X-ray diffraction tructure determination and analysis, molecular replacement; Pseudomonas aeruginosa [Aitha 2014]
- purified recombinant His-tagged enzyme, method screening, sitting drop vapour diffusion method, mixing of 0.001 ml protein solution with 0.001 ml reservoir solution containing 0.2 M ammonium sulfate, 0.1 M sodium acetate trihydrate, pH 5.3, 28% w/v PEG MME 2000, or 1.0 M lithium chloride, 0.1 M MES, pH 5.8, and 26% w/v PEG 6000, 1 week, 20°C, resulting in two different types of crystals: SMB-1a and SMB-1b, X-ray diffraction structure determination and analysis at 1.60-1.63 A resolution, molecular replacement and modeling; Serratia marcescens [Wachino 2012]
- purified recombinant native and chloride-treated enzyme, from 1.8 M ammonium sulfate, 0.1 M MES, pH 6.5, 10 mM CoCl2, vapour diffusion method, X-ray diffraction structure determination and analysis at 2.0 A resolution, modeling; Pseudomonas aeruginosa [Paetzel 2000]
- purified recombinant native and oxidized VIM-2, hanging drop vapour diffusion method, mixing 0.001 ml of 5.5 mg/ml of protein in 10 mM HEPES, pH 7.5, 0.2 M NaCl, and 1 mM DTT, with 0.001 ml of precipitant solution containing 30% PEG 8000, 0.2 M Na acetate, 0.1 M Na cacodylate/cacodylic acid, pH 6.5, and 0.01 mM ZnCl2, 20°C, 3-4 days, X-ray diffraction structure determination and analysis at 1.9-2.2 A resolution; Pseudomonas aeruginosa [Garcia-Saez 2008]
- recombinant His-tagged selenomethionyl-labeled EstSTR1 free and with bound PMSF, vapor batch crystallization method, mixing of 9 mg/ml protein and 1 mM PMSF with reservoir solution containing 25% w/v polyethylene glycol 3350, 100-mM 4-(2-hydroxyethyl)-1-piperazineethanesulfonic acid (HEPES) (pH 7.5), and 200-mM NaCl, 22°C, X-ray diffraction structure determination and analysis at 2.0 A resolution; uncultured bacterium [Cha 2016]
- sitting drop vapour diffusion method, crystallographic structure of the KPC-2/BLIP complex is solved to 1.9 A resolution; pBR322 based IG-lambda expression vector [Hanes 2009]
- sitting-drop method, crystal structure of the OXA-48 carbapenemase is determined at pH 7.5 and at a resolution of 1.9 A. The enzyme shows a noncrystallographic pseudo 2-fold axis; Klebsiella pneumoniae [Docquier 2009]
- structure of the class D beta-lactamase OXA-1 as an acyl complex with doripenem, determined to 1.4 A resolution; Acinetobacter baumannii [Schneider 2009]
- substrate ertapenem-isozyme GES-2 crystal structure determination and analysis; Pseudomonas aeruginosa [Stewart 2015]
- three-dimensional analysis using crystal structure PDB ID 1IYO, modeling; Escherichia coli [Lee 2016]
- to 1.8 A resolution. The overall structure of ST1585 contains thirteen beta-strands and nine alpha-helices. The asymmetric unit of the crystal contains two monomers, and one cis peptide bond is observed between Pro181 and Val182. The overall structure is made up of an alpha-beta-beta-alpha structure. The two-metal ion-binding center is located at the external edge of the beta-beta sandwich, and two zinc ions are coordinated with conserved amino acid residues located in segments 2 to 5; Sulfurisphaera tokodaii [Shimada 2010]
- using the microbatch crystallization method, X-ray intensity data are collected to 1.49 A resolution using synchrotron radiation; Bacteria [Kim 2009]
- vapour diffusion method, 1.5 A resolution, space group 2(1), a = 49.7 A, b = 59.5 A, c = 63.75 A, beta = 102.57°; Klebsiella pneumoniae [Lee 2004]
- vapour diffusion method, 2.5 A resolution, space group 2(1), a = 49.73 A, b = 59.54 A, c = 63.78 A, beta = 102.52°; Klebsiella pneumoniae [Lee 2004]
- X-ray data collection and structure refinement of the reduced and oxidised VIM-2; Pseudomonas aeruginosa [Garcia-Saez 2008]

Cloning:
- beta-lactamase genes, DNA and amino acid sequence determination and analysis; Pseudomonas aeruginosa [Dubois 2008]
- beta-lactamases CTX-M-25; Escherichia coli [Munday 2004]
- beta-lactamases CTX-M-26; Klebsiella pneumoniae [Munday 2004]
- carbapenemase activity of MBL results from acquisition of carbapenemase-encoding determinants via horizontal gene transfer, overview; Pseudomonas aeruginosa [Edalucci 2008]
- chromosome-encoded metallo-beta-lactamase, genotyping in Aliivibrio isolates, recombinant enzyme overexpression in Escherichia coli; Aliivibrio salmonicida [Kristiansen 2015]
- cloned into a multicopy plasmid and expressed in Escherichia coli and Pseudomonas aeruginosa; Pseudomonas aeruginosa [Girlich 2004]
- cloned into pBC-SK and expressed in Escherichia coli HB101; Klebsiella aerogenes [Perilli 2008]
- construction of the expression system for overproduction of VIM-6 in Escherichia coli; Pseudomonas putida [Koh 2008]
- diverse multidrug resistant extended-spectrum beta-lactamase-producing Escherichia coli strains among uropathogens of pediatrics in north of Iran are isolated and tested by PCR for the presence or absence of CTX, TEM, SHV, GES, and VEB beta-lactamase genes, genotyping; Escherichia coli [Rezai 2015]
- DNA and amino acid sequence determination and analysis; Pseudomonas aeruginosa [Edalucci 2008]
- DNA and amino acid sequence determination and analysis, expression in Escherichia coli; [Haemophilus] ducreyi [Lawung 2001]
- DNA and amino acid sequence determination and analysis, PCR screening for MBL variants in cystic fibrosis patient isolates of Pseudomonas aeruginosa in Portugal, overview; Pseudomonas aeruginosa [Cardoso 2008]
- Escherichia coli strain HB101 is used as the host for the recombinant plasmids; Providencia stuartii [Caporale 2004]
- expressed in Bacillus subtilis; Bacillus cereus, Bacillus licheniformis [Thornewell 1992, Ellerby 1990]
- expressed in Escherichia coli; Pseudomonas aeruginosa, Bacteroides fragilis, Bacillus cereus, Stenotrophomonas maltophilia, Bacillus licheniformis, Psychrobacter immobilis, Mycobacterium tuberculosis, Morganella morganii subsp. morganii, Acinetobacter baylyi, Pseudomonas putida, Citrobacter freundii, Burkholderia cenocepacia, Aeromonas hydrophila, Escherichia coli, Acinetobacter baumannii [Hammond 1999, Guo 1999, Crowder 1998, Wang 1998, Ledent 1997, Toney 1997, Feller 1997, Wang 2006, Power 2006, Beceiro 2007, Juan 2008, Koh 2008, Sekiguchi 2008, Poirel 2009, Bebrone 2008, Wang 2008, Llarrull 2008, Schneider 2009]
- expressed in Escherichia coli BL21; Pseudomonas aeruginosa [Samuelsen 2008b]
- expressed in Escherichia coli BL21 (DE3) cells; Klebsiella pneumoniae [Bae 2007]
- expressed in Escherichia coli BL21 cells; Klebsiella pneumoniae [Kontou 2007]
- expressed in Escherichia coli BL21(DE3); Aeromonas veronii bv. sobria [Sharma 2008]
- expressed in Escherichia coli BL21(DE3) and DH5alpha cells; Pseudomonas aeruginosa [Marchiaro 2007]
- expressed in Escherichia coli BL21(DE3) cells; Fusobacterium nucleatum, Chryseobacterium indologenes, Alkalihalobacillus clausii, Mycobacterium tuberculosis, Escherichia coli [Voha 2006, Perilli 2006, Girlich 2007, Hugonnet 2007, Ishii 2007]
- expressed in Escherichia coli BL21(DE3)(pMF13) cells; Serratia fonticola [Fonseca 2007]
- expressed in Escherichia coli BL21(DE3)pLyS cells; Brachyspira pilosicoli [Meziane-Cherif 2008]
- expressed in Escherichia coli DH10B; Escherichia coli [Leonard 2008]
- expressed in Escherichia coli NCB326-1B2 cells; Pseudomonas aeruginosa [Yamaguchi 2007]
- expressed in Escherichia coli strain BL21 Star (DE3); Stenotrophomonas maltophilia [Nauton 2008]
- expressed in Escherichia coli strain HB101; Serratia marcescens [Zhao 2008]
- expressed in Escherichia coli strain JM109; Serratia marcescens [Zhao 2007]
- expressed in Escherichia coli TBK-1 cells; Kluyvera ascorbata [Rodriguez 2007]
- expressed in Escherichia coli TG1; Citrobacter freundii, Escherichia coli [Ahmed 2008, Perez-Llarena 2008]
- expressed in Escherichia coli Top10 cells; Citrobacter koseri, Achromobacter xylosoxidans [Petrella 2006, Doi 2008]
- expressed in Escherichia coli with an N-terminal 6xHis tag; Bacteria [Kim 2009]
- expressed in Escherichia coli, Bacillus subtilis, Bacillus stearothermophilus; Bacillus licheniformis [Wang 1990]
- expressed in Mycobacterium smegmatis; Mycolicibacterium fortuitum [Sauvage 2006]

References:
[Hammond 1999] Hammond, G.G.; Huber, J.L.; Greenlee, M.L.; Laub, J.B.; Young, K.; Silver, L.L.; Balkovec, J.M.; Pryor, K.A.D.; Wu, J-K.; Leiting, B.; Pompliano, D.L.; Toney,J.H. Inhibition of IMP-1 metallo-beta-lactamase and sensitisation of IMP-1-producing bacteria by thioester derivates (1999), FEMS Microbiol. Lett., 179, 2193-2199.
[Guo 1999] Guo, F.; Huynh, J.; Dmitrienko, G.I.; Viswanatha, T.; Clarke, A.J. The role of the non-conserved residue at position 104 of class A beta-lactamases in susceptibility to mechanism-based inhibitors (1999), Biochim. Biophys. Acta, 1431, 132-147.
[Crowder 1998] Crowder, M.W.; Walsh, T.R.; Banovic, L.; Pettit, M.; Spencer, J. Overexpression, purification, and characterization of the cloned metallo-beta-lactamase L1 from Stenotrophomonas maltophilia (1998), Antimicrob. Agents Chemother., 42, 921-926.
[Wang 1998] Wang, Z.; Benkovic, S. Purification, characterization, and kinetic studies of a soluble Bacteroides fragilis metallo-beta-lactamase that provides multiple antibiotic resistance (1998), J. Biol. Chem., 273, 22402-22408.
[Ledent 1997] Ledent, P.; Duez, C.; Vanhove, M.; Lejeune, A.; Fonze, E.; Charlier, P.; Rhazi-Filali, F.; Thamm, I.; Guillaume, G.; Samyn, B.; Devreese, B.; Van Beeumen, J.; Lamotte-Brasseur, J.; Frere, J.M. Unexpected influence of a C-terminal His-tag on the processing of an enzyme and on the kinetic and folding parameters (1997), FEBS Lett., 413, 194-196.
[Toney 1997] Toney, J.H.; Wu, J.K.; Overbye, K.M.; Thompson, C.M.; Pompliano, D.L. High-yield expression, purification, and characterization of active, soluble Bacteroides fragilis metallo-beta-lactamase, CcrA (1997), Protein Expr. Purif., 9, 355-362.
[Feller 1997] Feller, G.; Zekhnini, Z.; Lamotte-Brasseur, J.; Gerday, C. Enzymes from cold-adapted microorganisms: the class C beta-lactamase from antarctic psychrophile Psychrobacter immobilis A5 (1997), Eur. J. Biochem., 244, 186-191.
[Thornewell 1992] Thornewell, J.; Waley, G. Site-directed mutagenesis and substrate-induced inactivation of beta-lactamase I (1992), Biochem. J., 288, 1045-1051.
[Wang 1990] Wang, H.Y.; Zhang, M.; Imanaka, T. Screening and separation of beta-lactam antibiotics using protein-engineered enzymes (1990), Ann. N. Y. Acad. Sci., 613, 376-384.
[Ellerby 1990] Ellerby, L.M.; Escobar, W.A.; Fink, A.L.; Mitchinson, C.; Wells, J.A. The role of lysine-234 in beta-lactamase catalysis probed by site directed mutagenesis (1990), Biochemistry, 29, 5797-5806.
[Fonze 2002] Fonze, E.; Vanhove, M.; Dive, G.; Sauvage, E.; Frere, J.M.; Charlier, P. Crystal structures of the Bacillus licheniformis BS3 class A beta-lactamase and of the acyl-enzyme adduct formed with cefoxitin (2002), Biochemistry, 41, 1877-1885.
[Paetzel 2000] Paetzel, M.; Danel, F.; de Castro, L.; Mosimann, S.C.; Page, M.G.; Strynadka, N.C. Crystal structure of the class D beta-lactamase OXA-10 (2000), Nat. Struct. Biol., 7, 918-925.
[Lawung 2001] Lawung, R.; Prachayasittikul, V.; Bulow, L. Purification and characterization of a beta-lactamase from Haemophilus ducreyi in Escherichia coli (2001), Protein Expr. Purif., 23, 151-158.
[Wu 2004] Wu, S.W.; Liang, Y.H.; Su, X.D. Expression, purification and crystallization of an extended-spectrum beta-lactamase from Klebsiella oxytoca (2004), Acta Crystallogr. Sect. D, 60, 326-328.
[Lee 2004] Lee, S.J.; Kim, J.Y.; Jung, H.I.; Suh, P.G.; Lee, H.S.; Lee, S.H.; Cha, S.S. Crystallization and preliminary X-ray crystallographic analyses of CMY-1 and CMY-10, plasmidic class C beta-lactamases with extended substrate spectrum (2004), Acta Crystallogr. Sect. D, 60, 382-384.
[Girlich 2004] Girlich, D.; Naas, T.; Nordmann, P. Biochemical characterization of the naturally occurring oxacillinase OXA-50 of Pseudomonas aeruginosa (2004), Antimicrob. Agents Chemother., 48, 2043-2048.
[Caporale 2004] Caporale, B.; Franceschini, N.; Perilli, M.; Segatore, B.; Rossolini, G.M.; Amicosante, G. Biochemical characterization of laboratory mutants of extended-spectrum beta-lactamase TEM-60 (2004), Antimicrob. Agents Chemother., 48, 3579-3582.
[Munday 2004] Munday, C.J.; Boyd, D.A.; Brenwald, N.; Miller, M.; Andrews, J.M.; Wise, R.; Mulvey, M.R.; Hawkey, P.M. Molecular and kinetic comparison of the novel extended-spectrum beta-lactamases CTX-M-25 and CTX-M-26 (2004), Antimicrob. Agents Chemother., 48, 4829-4834.
[Sauvage 2006] Sauvage, E.; Fonze, E.; Quinting, B.; Galleni, M.; Frere, J.M.; Charlier, P. Crystal structure of the Mycobacterium fortuitum class A beta-lactamase: structural basis for broad substrate specificity (2006), Antimicrob. Agents Chemother., 50, 2516-2521.
[Voha 2006] Voha, C.; Docquier, J.D.; Rossolini, G.M.; Fosse, T. Genetic and biochemical characterization of FUS-1 (OXA-85), a narrow-spectrum class D beta-lactamase from Fusobacterium nucleatum subsp. polymorphum (2006), Antimicrob. Agents Chemother., 50, 2673-2679.
[Wang 2006] Wang, F.; Cassidy, C.; Sacchettini, J.C. Crystal structure and activity studies of the Mycobacterium tuberculosis beta-lactamase reveal its critical role in resistance to beta-lactam antibiotics (2006), Antimicrob. Agents Chemother., 50, 2762-2771.
[Power 2006] Power, P.; Galleni, M.; Ayala, J.A.; Gutkind, G. Biochemical and molecular characterization of three new variants of AmpC beta-lactamases from Morganella morganii (2006), Antimicrob. Agents Chemother., 50, 962-967.
[Petrella 2006] Petrella, S.; Renard, M.; Ziental-Gelus, N.; Clermont, D.; Jarlier, V.; Sougakoff, W. Characterization of the chromosomal class A beta-lactamase CKO from Citrobacter koseri (2006), FEMS Microbiol. Lett., 254, 285-292.
[Perilli 2006] Perilli, M.; Caporale, B.; Celenza, G.; Pellegrini, C.; Docquier, J.D.; Mezzatesta, M.; Rossolini, G.M.; Stefani, S.; Amicosante, G. Identification and characterization of a new metallo-beta-lactamase, IND-5, from a clinical isolate of Chryseobacterium indologenes (2006), Antimicrob. Agents Chemother., 51, 2988-2990.
[Girlich 2007] Girlich, D. ; Leclercq, R. ; Naas, T.; Nordmanni, P. Molecular and biochemical characterization of the chromosome-encoded class A beta-lactamase BCL-1 from Bacillus clausii (2007), Antimicrob. Agents Chemother., 51, 4009-4014.
[Fonseca 2007] Fonseca, F.; Sarmento, A.C.; Henriques, I.; Samyn, B.; van Beeumen, J.; Domingues,P.; Domingues, M.R.; Saavedra, M.J.; and Correia, A. Biochemical characterization of SFC-1, a class A carbapenem-hydrolyzing beta-lactamase (2007), Antimicrob. Agents Chemother., 51, 4512-4514.
[Meziane-Cherif 2008] Meziane-Cherif, D.; Lambert, T.; Dupechez, M.; Courvalin, P.; Galimand, M. Genetic and biochemical characterization of OXA-63, a new class D beta lactamase from Brachyspira pilosicoli BM4442 (2008), Antimicrob. Agents Chemother., 52, 1264-1268.
[Doi 2008] Doi, Y.; Poirel, L.; Paterson, D.L.; Nordmann, P. Characterization of a naturally occurring class D beta-lactamase from Achromobacter xylosoxidans (2008), Antimicrob. Agents Chemother., 52, 1952-1956.
[Marchiaro 2007] Marchiaro, P.; Tomatis, P.E.; Mussi, M.A.; Pasteran, F.; Viale, A.M; Limansky, A.S.; Vila, A.J. Biochemical characterization of metallo-beta-lactamase VIM-11 from a Pseudomonas aeruginosa clinical strain (2007), Antimicrob. Agents Chemother., 52, 2250-2252.
[Hugonnet 2007] Hugonnet, J.E.; Blanchard, J.S. Irreversible inhibition of the Mycobacterium tuberculosis beta-lactamase by clavulanate (2007), Biochemistry, 46, 11998-12004.
[Kontou 2007] Kontou, M.; Pournaras, S.; Kristo, I.; Ikonomidis, A.; Maniatis, A.N.; Stathopoulos, C. Molecular cloning and biochemical characterization of VIM-12, a novel hybrid VIM-1/VIM-2 metallo-beta-lactamase from a Klebsiella pneumoniae clinical isolate, reveal atypical substrate specificity (2007), Biochemistry, 46, 13170-13178.
[Kurosaki 2006] Kurosaki, H.; Yamaquchi, Y.; Yasuzawa, H.; Jin, W.; Yamagata, Y.; Arakawa, Y. Probing, inhibition, and crystallographic characterization of metallo-beta -lactamase (IMP-1) with fluorescent agents containing dansyl and thiol groups (2006), ChemMedChem, 1, 969-972.
[Zhao 2008] Zhao, W.H.; Hu, Z.Q.; Chen, G.; Ito, R.; Shimamura, T. Hyperproduction of inhibitor-susceptible TEM beta-lactamase is responsible for resistance of Serratia marcescens to beta-lactam-beta-lactamase inhibitor combinations (2008), Chemotherapy, 54, 31-37.
[Bae 2007] Bae, I.K.; Lee, Y-N.; Jeong, S.H.; Hong, S.G.; Lee, J.H.; Lee, S.H.; Kim, H.J.; Youn, H. Genetic and biochemical characterization of GES-5, an extended-spectrum class A beta-lactamase from Klebsiella pneumoniae (2007), Diagn. Microbiol. Infect. Dis., 58, 465-468.
[Ishii 2007] Ishii, Y.; Galleni, M.; Ma, L.; Frere, J.-M.; Yamaguchi, K. Biochemical characterisation of the CTX-M-14 beta-lactamase (2007), Int. J. Antimicrob. Agents, 29, 159-164.
[Rodriguez 2007] Rodriguez, M.M.; Power, P.; Bauvois, C.; Di Conza, J.; Ayala, J.A.; Galleni, M.; Gutkind, G. Characterisation of KLUA-9, a beta-lactamase from extended-spectrum cephalosporin-susceptible Kluyvera ascorbata, and genetic organisation of blaKLUA-9 (2007), Int. J. Antimicrob. Agents, 29, 332-337.
[Beceiro 2007] Beceiro, A.; Perez-Llarena, F.-J.; Perez, A.; Tomas, M.; Fernandez, A.; Mallo, S.; Villanueva, R.; Bou, G. Molecular characterization of the gene encoding a new AmpC beta-lactamase in Acinetobacter baylyi (2007), J. Antimicrob. Chemother., 59, 996-1000.
[Yamaguchi 2007] Yamaguchi, Y.; Jin, W.; Matsunaga, K.; Ikemizu, S.; Yamagata, Y.; Wachino, J.; Shibata, N.; Arakawa, Y.; Kurosaki, H. Crystallographic investigation of the inhibition mode of a VIM-2 metallo-beta-lactamase from Pseudomonas aeruginosa by a mercaptocarboxylate inhibitor (2007), J. Med. Chem., 50, 6647-6653.
[Nauton 2008] Nauton, L.; Kahn, R.; Garau, G.; Hernandez, J.F.; Dideberg, O. Structural insights into the design of inhibitors for the L1 metallo-beta-lactamase from Stenotrophomonas maltophilia (2008), J. Mol. Biol., 375, 257-269.
[Zhao 2007] Zhao, W.H.; Hu, Z.Q.; Chen, G.; Matsushita, K.; Fukuchi, K.; Shimamura, T. Characterization of imipenem-resistant Serratia marcescens producing IMP-type and TEM-type beta-lactamases encoded on a single plasmid (2007), Microbiol. Res., 162, 46-52.
[Juan 2008] Juan, C.; Beceiro, A.; Gutiérrez, O.; Albertí, S.; Garau, M.; Pérez, J.L.; Bou, G.; Oliver, A. Characterization of the new metallo-beta-lactamase VIM-13 and its integron-borne gene from a Pseudomonas aeruginosa clinical isolate in Spain (2008), Antimicrob. Agents Chemother., 52, 3589-3596.
[Edalucci 2008] Edalucci, E.; Spinelli, R.; Dolzani, L.; Riccio, M.L.; Dubois, V.; Tonin, E.A.; Rossolini, G.M.; Lagatolla, C. Acquisition of different carbapenem resistance mechanisms by an epidemic clonal lineage of Pseudomonas aeruginosa (2008), Clin. Microbiol. Infect., 14, 88-90.
[Cardoso 2008] Cardoso, O.; Alves, A.F.; Leitao, R. Metallo-beta-lactamase VIM-2 in Pseudomonas aeruginosa isolates from a cystic fibrosis patient (2008), Int. J. Antimicrob. Agents, 31, 375-379.
[Koh 2008] Koh, T.H.; Yamaguchi, K.; Ishii, Y. Characterisation of the metallo-beta-lactamase VIM-6 and its genetic support (2008), Int. J. Antimicrob. Agents, 32, 446-449.
[Dubois 2008] Dubois, V.; Arpin, C.; Dupart, V.; Scavelli, A.; Coulange, L.; Andr้, C.; Fischer, I.; Grobost, F.; Brochet, J.P.; Lagrange, I.; Dutilh, B.; Jullin, J.; Noury, P.; Larribet, G.; Quentin, C. Beta-lactam and aminoglycoside resistance rates and mechanisms among Pseudomonas aeruginosa in French general practice (community and private healthcare centres) (2008), J. Antimicrob. Chemother., 62, 316-323.
[Garcia-Saez 2008] Garcia-Saez, I.; Docquier, J.D.; Rossolini, G.M.; Dideberg, O. The three-dimensional structure of VIM-2, a Zn-beta-lactamase from Pseudomonas aeruginosa in its reduced and oxidised form (2008), J. Mol. Biol., 375, 604-611.
[Kim 2009] Kim, S.; Joo, S.; Yoon, S.; Kim, S.; Moon, J.; Ryu, Y.; Kim, K.K.; Kim, T.D. Purification, crystallization and preliminary crystallographic analysis of Est-Y29: a novel oligomeric beta-lactamase (2009), Acta Crystallogr. Sect. F, 65, 310-312.
[Samuelsen 2008b] Samuelsen, O.; Castanheira, M.; Walsh, T.R.; Spencer, J. Kinetic characterization of VIM-7, a divergent member of the VIM metallo-beta -lactamase family (2008), Antimicrob. Agents Chemother., 52, 2905-2908.
[Sekiguchi 2008] Sekiguchi, J.; Morita, K.; Kitao, T.; Watanabe, N.; Okazaki, M.; Miyoshi-Akiyama, T.; Kanamori, M.; Kirikae, T. KHM-1, a novel plasmid-mediated metallo-beta -lactamase from a Citrobacter freundii clinical isolate (2008), Antimicrob. Agents Chemother., 52, 4194-4197.
[Perilli 2008] Perilli, M.; Celenza, G.; De Santis, F.; Pellegrini, C.; Forcella, C.; Rossolini, G.M.; Stefani, S.; Amicosante, G. E240V substitution increases catalytic efficiency toward ceftazidime in a new natural TEM-type extended-spectrum beta -lactamase, TEM-149, from Enterobacter aerogenes and Serratia marcescens clinical isolates (2008), Antimicrob. Agents Chemother., 52, 915-919.
[Poirel 2009] Poirel, L.; Rodriguez-Martinez, J.; Plesiat, P.; Nordmann, P. Naturally occurring class A beta -lactamases from the Burkholderia cepacia complex (2009), Antimicrob. Agents Chemother., 53, 876-882.
[Leonard 2008] Leonard, D.A.; Hujer, A.M.; Smith, B.A.; Schneider, K.D.; Bethel, C.R.; Hujer, K.M.; Bonomo, R.A. The role of OXA-1 beta -lactamase Asp66 in the stabilization of the active-site carbamate group and in substrate turnover (2008), Biochem. J., 410, 455-462.
[Bebrone 2008] Bebrone, C.; Anne, C.; Kerff, F.; Garau, G.; De Vriendt, K.; Lantin, R.; Devreese, B.; Van Beeumen, J.; Dideberg, O.; Frere, J.; Galleni, M. Mutational analysis of the zinc- and substrate-binding sites in the CphA metallo-beta -lactamase from Aeromonas hydrophila (2008), Biochem. J., 414, 151-159.
[Wang 2008] Wang, Q.; Cheng, J.; Chen, Y.; Ye, Y.; Li, J.; Zhang, X. Characterization of a novel AmpC-type plasmid-mediated beta -lactamase from an Escherichia coli strain isolated in China (2008), Curr. Microbiol., 57, 558-563.
[Ahmed 2008] Ahmed, A.M.; Shimamoto, T. Emergence of a cefepime- and cefpirome-resistant Citrobacter freundii clinical isolate harbouring a novel chromosomally encoded AmpC beta -lactamase, CMY-37 (2008), Int. J. Antimicrob. Agents, 32, 256-261.
[Llarrull 2008] Llarrull, L.I.; Tioni, M.F.; Vila, A.J. Metal Content and Localization during Turnover in B. cereus Metallo-beta -lactamase (2008), J. Am. Chem. Soc., 130, 15842-15851.
[Sharma 2008] Sharma, N.; Hu, Z.; Crowder, M.W.; Bennett, B. Conformational changes in the metallo-beta -lactamase ImiS during the catalytic reaction: An EPR spectrokinetic study of Co(II)-spin label interactions (2008), J. Am. Chem. Soc., 130, 8215-8222.
[Perez-Llarena 2008] Perez-Llarena, F.J.; Cartelle, M.; Mallo, S.; Beceiro, A.; Perez, A.; Villanueva, R.; Romero, A.; Bonnet, R.; Bou, G. Structure-function studies of arginine at position 276 in CTX-M beta -lactamases (2008), J. Antimicrob. Chemother., 61, 792-797.
[Schneider 2009] Schneider, K.D.; Karpen, M.E.; Bonomo, R.A.; Leonard, D.A.; Powers, R.A. The 1.4 A crystal structure of the class D beta-lactamase OXA-1 complexed with doripenem (2009), Biochemistry, 48, 11840-11847.
[Hanes 2009] Hanes, M.S.; Jude, K.M.; Berger, J.M.; Bonomo, R.A.; Handel, T.M. Structural and biochemical characterization of the interaction between KPC-2 beta-lactamase and beta-lactamase inhibitor protein (2009), Biochemistry, 48, 9185-9193.
[Docquier 2009] Docquier, J.D.; Calderone, V.; De Luca, F.; Benvenuti, M.; Giuliani, F.; Bellucci, L.; Tafi, A.; Nordmann, P.; Botta, M.; Rossolini, G.M.; Mangani, S. Crystal structure of the OXA-48 beta-lactamase reveals mechanistic diversity among class D carbapenemases (2009), Chem. Biol., 16, 540-547.
[Wang 2009] Wang, J.; Palzkill, T.; Chow, D. Structural insight into the kinetics and DELTACp of interactions between TEM-1 beta-lactamase and beta-lactamase inhibitory protein (BLIP) (2009), J. Biol. Chem., 284, 595-609.
[Eidam 2010] Eidam, O.; Romagnoli, C.; Caselli, E.; Babaoglu, K.; Pohlhaus, D.T.; Karpiak, J.; Bonnet, R.; Shoichet, B.K.; Prati, F. Design, synthesis, crystal structures, and antimicrobial activity of sulfonamide boronic acids as beta-lactamase inhibitors (2010), J. Med. Chem., 53, 7852-7863.
[Shimada 2010] Shimada, A.; Ishikawa, H.; Nakagawa, N.; Kuramitsu, S.; Masui, R. The first crystal structure of an archaeal metallo-beta-lactamase superfamily protein; ST1585 from Sulfolobus tokodaii (2010), Proteins Struct. Funct. Bioinform., 78, 2399-2402.
[Wachino 2012] Wachino, J.; Yamaguchi, Y.; Mori, S.; Yamagata, Y.; Arakawa, Y.; Shibayama, K. Crystallization and preliminary X-ray analysis of the subclass B3 metallo-beta-lactamase SMB-1 that confers carbapenem resistance (2012), Acta Crystallogr. Sect. F, 68, 343-346.
[Oguri 2014] Oguri, T.; Furuyama, T.; Okuno, T.; Ishii, Y.; Tateda, K.; Bonomo, R.A.; Shimizu-Ibuka, A. Crystal structure of Mox-1, a unique plasmid-mediated class C beta-lactamase with hydrolytic activity towards moxalactam (2014), Antimicrob. Agents Chemother., 58, 3914-3920.
[Ruggiero 2014] Ruggiero, M.; Kerff, F.; Herman, R.; Sapunaric, F.; Galleni, M.; Gutkind, G.; Charlier, P.; Sauvage, E.; Power, P. Crystal structure of the extended-spectrum beta-lactamase PER-2 and insights into the role of specific residues in the interaction with beta-lactams and beta-lactamase inhibitors (2014), Antimicrob. Agents Chemother., 58, 5994-6002.
[Hazra 2014] Hazra, S.; Xu, H.; Blanchard, J.S. Tebipenem, a new carbapenem antibiotic, is a slow substrate that inhibits the beta-lactamase from Mycobacterium tuberculosis (2014), Biochemistry, 53, 3671-3678.
[Aitha 2014] Aitha, M.; Marts, A.R.; Bergstrom, A.; Moeller, A.J.; Moritz, L.; Turner, L.; Nix, J.C.; Bonomo, R.A.; Page, R.C.; Tierney, D.L.; Crowder, M.W. Biochemical, mechanistic, and spectroscopic characterization of metallo-beta-lactamase VIM-2 (2014), Biochemistry, 53, 7321-7331.
[Stewart 2015] Stewart, N.K.; Smith, C.A.; Frase, H.; Black, D.J.; Vakulenko, S.B. Kinetic and structural requirements for carbapenemase activity in GES-type beta-lactamases (2015), Biochemistry, 54, 588-597.
[Yamaguchi 2015] Yamaguchi, Y.; Matsueda, S.; Matsunaga, K.; Takashio, N.; Toma-Fukai, S.; Yamagata, Y.; Shibata, N.; Wachino, J.; Shibayama, K.; Arakawa, Y.; Kurosaki, H. Crystal structure of IMP-2 metallo-beta-lactamase from Acinetobacter spp.: comparison of active-site loop structures between IMP-1 and IMP-2 (2015), Biol. Pharm. Bull., 38, 96-101.
[Kristiansen 2015] Kristiansen, A.; Grgic, M.; Altermark, B.; Leiros, I. Properties and distribution of a metallo-beta-lactamase (ALI-1) from the fish pathogen Aliivibrio salmonicida LFI1238 (2015), J. Antimicrob. Chemother., 70, 766-772.
[Che 2014] Che, T.; Bethel, C.R.; Pusztai-Carey, M.; Bonomo, R.A.; Carey, P.R. The different inhibition mechanisms of OXA-1 and OXA-24 beta-lactamases are determined by the stability of active site carboxylated lysine (2014), J. Biol. Chem., 289, 6152-6164.
[Cha 2016] Cha, S.S.; An, Y.J. Crystal structure of EstSRT1, a family VIII carboxylesterase displaying hydrolytic activity toward oxyimino cephalosporins (2016), Biochem. Biophys. Res. Commun., 478, 818-824 .
[Rezai 2015] Rezai, M.S.; Salehifar, E.; Rafiei, A.; Langaee, T.; Rafati, M.; Shafahi, K.; Eslami, G. Characterization of multidrug resistant extended-spectrum beta-lactamase-producing Escherichia coli among uropathogens of pediatrics in north of Iran (2015), BioMed Res. Int., 2015, 309478 .
[Lee 2016] Lee, D.; Das, S.; Dawson, N.L.; Dobrijevic, D.; Ward, J.; Orengo, C. Novel computational protocols for functionally classifying and characterising serine beta-lactamases (2016), PLoS Comput. Biol., 12, e1004926 .